Organism: Mus musculus

Receptors in cell-cell communication lists:
1. HLA-DQA2: listed by Yuzwa 2016
2. Igf1r (Insulin-like growth factor 1 receptor): listed by Yuzwa 2016
3. Insr (Insulin receptor): listed by Yuzwa 2016
4. Kmt2a (Histone-lysine N-methyltransferase 2A): listed by Ding 2016
5. Lrp2 (Low-density lipoprotein receptor-related protein 2): listed by Yuzwa 2016

Ligand: INS